BioModels BIOMD0000000950: Chitnis2012 - Model Rift Valley Fever transmission between cattle and mosquitoes (Model 1)

Publication: PMID 23098257
Annotated as: NCIT:C17214, NCIT:C128419

Mathematical model for Rift Valley Fever transmission between cattle and mosquitoes without infectious eggs.

Compartments: Cattle (size 1) ; Vector (size 1) 

Species
- S_h [Cattle]: initial 1000; fixed; NCIT:C66819
- A_h [Cattle]: initial 0; fixed; NCIT:C3833; NCIT:C128320
- I_h [Cattle]: initial 0; fixed
- R_h [Cattle]: initial 0; fixed; NCIT:C49498
- S_v [Vector]: initial 19999; fixed; NCIT:C66819
- E_v [Vector]: initial 0; fixed
- I_v [Vector]: initial 1; fixed

Rules and equations
- u_h = {1 / 2190 if Season_Dummy_Variable = 0; otherwise 1 / 2190}
- u_v = {1 / 20 if Season_Dummy_Variable = 0; otherwise 1 / 14}
- psi_v = {0.1 if Season_Dummy_Variable = 0; otherwise 0.1}
- theta_h = {0.4 if Season_Dummy_Variable = 0; otherwise 0.4}
- sigma_v = {0.33 if Season_Dummy_Variable = 0; otherwise 0.25}
- sigma_h = {19 if Season_Dummy_Variable = 0; otherwise 19}
- beta_hv = {0.21 if Season_Dummy_Variable = 0; otherwise 0.21}
- beta_vh = {0.7 if Season_Dummy_Variable = 0; otherwise 0.7}
- v_v = {1 / 14 if Season_Dummy_Variable = 0; otherwise 1 / 14}
- gamma_h = {1 / 4 if Season_Dummy_Variable = 0; otherwise 1 / 4}
- gamma_tilde_h = {1 / 4 if Season_Dummy_Variable = 0; otherwise 1 / 4}
- delta_h = {0.1 if Season_Dummy_Variable = 0; otherwise 0.1}
- gamma_e = {0.2 if Season_Dummy_Variable = 0; otherwise 0.1}
- M0 = {20000 if Season_Dummy_Variable = 0; otherwise 4000}
- C0 = {1000 if Season_Dummy_Variable = 0; otherwise 1000}
- N_v = S_v + E_v + I_v
- N_h = S_h + I_h + A_h + R_h
- lambda_h = sigma_v * N_v * sigma_h / (sigma_v * N_v + sigma_h * N_h) * beta_hv * I_v / N_v
- Total_Infected_Cattle = A_h + I_h
- beta_tilde_vh = {0.3 if Season_Dummy_Variable = 0; otherwise 0.3}
- lambda_v = sigma_v * sigma_h * N_h / (sigma_v * N_v + sigma_h * N_h) * (beta_vh * I_h / N_h + beta_tilde_vh * A_h / N_h)
- d(S_h)/dt = u_h * C0 - lambda_h * S_h - u_h * S_h
- d(A_h)/dt = theta_h * lambda_h * S_h - (u_h + gamma_tilde_h) * A_h
- d(I_h)/dt = (1 - theta_h) * lambda_h * S_h - (u_h + gamma_h + delta_h) * I_h
- d(R_h)/dt = gamma_h * I_h + gamma_tilde_h * A_h - u_h * R_h
- d(S_v)/dt = (N_v - psi_v * I_v) / N_v * u_v * M0 - lambda_v * S_v - u_v * S_v
- d(E_v)/dt = lambda_v * S_v - (u_v + v_v) * E_v
- d(I_v)/dt = psi_v * I_v / N_v * u_v * M0 + v_v * E_v - u_v * I_v

Parameters
Season_Dummy_Variable = 0

Initial assignments
- S_h = {1000 if Season_Dummy_Variable = 0; otherwise 1000}
- S_v = {19999 if Season_Dummy_Variable = 0; otherwise 3999}